Curated chemical-gene interactions, Comparative Toxicogenomics Database
Organism: Homo sapiens

The compound results in decreased expression of protein:
- ADIPOQ, NPPB (PMID 19367012)
- AGT (PMID 12004934)
- AVP (PMID 12523682)
- CRP (PMID 15047035)
- EDN1 (PMID 9500873)
- NPPA (PMID 1378157)
- REN (PMID 2454358)

The compound results in decreased activity of protein:
- CYP1A1, CYP1B1 (PMID 33814510)
- ABCB1 (PMID 10571255)
- KCNH2 (PMID 11164846)
- KCNK3 (PMID 21410455)

The compound results in increased phosphorylation of protein:
- ADRB2, MAPK1, MAPK3 (PMID 17925438)
- ADRB1 (PMID 18787115)

The compound affects the activity of protein:
- KCNH2 (PMID 22020101)
- MMP9 (PMID 16574429)
- RYR2 (PMID 21743453)

The compound binds to protein:
- ADRB1, ADRB2 (PMID 10372227)

The compound results in increased activity of protein:
- ADRB1 (PMID 12761341)
- RYR2 (PMID 12743001)

The compound results in decreased expression of mRNA:
- EDN1 (PMID 9500873)
- TGFB1 (PMID 11688356)

The compound results in increased expression of mRNA:
- GJA1 (PMID 16448880)
- HMOX1 (PMID 11688356)

The compound results in increased expression of protein:
- GJA1 (PMID 16448880)
- IL10 (PMID 12722941)

The compound results in increased uptake of protein:
- ADRB2 (PMID 17925438)

The compound results in decreased susceptibility to protein modified form:
- AGT (PMID 12538430)

The compound results in decreased secretion of protein:
- EDN1 (PMID 11078433)

The compound results in decreased degradation of protein:
- GJA1 (PMID 16448880)

The compound results in decreased expression of protein alternative form:
- INS (PMID 16598518)

The compound analog affects the activity of protein:
- RYR2 (PMID 21743453)

Interactions in context:
- ABCB1 protein results in increased transport of the compound (PMID 16671962)
- the compound inhibits the reaction [ABCB1 protein results in increased transport of Daunorubicin] (PMID 12708479)
- [the compound inhibits the reaction [ABCB1 protein results in increased transport of Daunorubicin]] which results in decreased susceptibility to Daunorubicin (PMID 12708479)
- the compound inhibits the reaction [ABCB1 protein results in increased transport of Digoxin] (PMID 11895100, 16671962)
- the compound inhibits the reaction [ABCB1 protein results in increased transport of Doxorubicin] (PMID 12708479)
- [the compound inhibits the reaction [ABCB1 protein results in increased transport of Doxorubicin]] which results in decreased susceptibility to Doxorubicin (PMID 12708479)
- the compound inhibits the reaction [ABCB1 protein results in increased transport of Paclitaxel] (PMID 12708479)
- [the compound inhibits the reaction [ABCB1 protein results in increased transport of Paclitaxel]] which results in decreased susceptibility to Paclitaxel (PMID 12708479)
- the compound inhibits the reaction [ABCB1 protein results in increased transport of Vinblastine] (PMID 12708479)
- [the compound inhibits the reaction [ABCB1 protein results in increased transport of Vinblastine]] which results in decreased susceptibility to Vinblastine (PMID 12708479)
- [the compound results in decreased activity of ABCB1 protein] which results in increased susceptibility to Doxorubicin (PMID 10571255)
- [the compound results in decreased activity of ABCB1 protein] which results in increased uptake of fluorexon (PMID 10571255)
- valspodar inhibits the reaction [ABCB1 protein results in increased transport of the compound] (PMID 16671962)
- the compound inhibits the reaction [Albuterol results in increased expression of ABCB11 mRNA] (PMID 37632784)
- the compound inhibits the reaction [Tetradecanoylphorbol Acetate results in increased expression of ACE mRNA] (PMID 15071347)
- the compound binds to and results in decreased activity of ADRA1A protein (PMID 15306222)
- the compound inhibits the reaction [[Epinephrine results in increased activity of ADRA1A protein] which results in increased abundance of Calcium] (PMID 15306222)
- the compound inhibits the reaction [[Phenylephrine co-treated with ADRA1A protein] results in increased phosphorylation of MAPK1 protein] (PMID 15306222)
- the compound inhibits the reaction [[Phenylephrine co-treated with ADRA1A protein] results in increased phosphorylation of MAPK3 protein] (PMID 15306222)
- the compound inhibits the reaction [[Phenylephrine results in increased activity of ADRA1A protein] which results in increased abundance of Calcium] (PMID 15306222)
- the compound binds to and results in decreased activity of ADRA1B protein (PMID 15306222)
- the compound inhibits the reaction [[Epinephrine results in increased activity of ADRA1B protein] which results in increased abundance of Calcium] (PMID 15306222)
- the compound inhibits the reaction [[Phenylephrine co-treated with ADRA1B protein] results in increased phosphorylation of MAPK1 protein] (PMID 15306222)
- the compound inhibits the reaction [[Phenylephrine co-treated with ADRA1B protein] results in increased phosphorylation of MAPK3 protein] (PMID 15306222)
- the compound inhibits the reaction [[Phenylephrine results in increased activity of ADRA1B protein] which results in increased abundance of Calcium] (PMID 15306222)
- the compound binds to and results in decreased activity of ADRA1D protein (PMID 15306222)
- the compound inhibits the reaction [[Epinephrine results in increased activity of ADRA1D protein] which results in increased abundance of Calcium] (PMID 15306222)
- the compound inhibits the reaction [[Phenylephrine co-treated with ADRA1D protein] results in increased phosphorylation of MAPK1 protein] (PMID 15306222)
- the compound inhibits the reaction [[Phenylephrine co-treated with ADRA1D protein] results in increased phosphorylation of MAPK3 protein] (PMID 15306222)
- the compound inhibits the reaction [[Phenylephrine results in increased activity of ADRA1D protein] which results in increased abundance of Calcium] (PMID 15306222)
- [ADRB1 gene co-treated with ADRB2 gene] affects the susceptibility to the compound (PMID 21395649)
- ADRB1 gene polymorphism affects the susceptibility to the compound (PMID 18075464)
- ADRB1 protein polymorphism affects the reaction [[the compound binds to and results in decreased activity of ADRB1 protein] which results in decreased abundance of Cyclic AMP] (PMID 17200720)
- ADRB1 protein polymorphism affects the susceptibility to the compound (PMID 14502278, 17200720, 20643254)
- ADRB1 protein polymorphism affects the susceptibility to [the compound co-treated with Angiotensin Receptor Antagonists] (PMID 16475467)
- AG 1879 inhibits the reaction [the compound promotes the reaction [[ADRB1 protein co-treated with EGFR protein] results in increased phosphorylation of MAPK1 protein]] (PMID 18787115)
- AG 1879 inhibits the reaction [the compound promotes the reaction [[ADRB1 protein co-treated with EGFR protein] results in increased phosphorylation of MAPK3 protein]] (PMID 18787115)
- AG 1879 inhibits the reaction [the compound promotes the reaction [ADRB1 protein results in increased phosphorylation of EGFR protein]] (PMID 18787115)
- ARRB1 protein promotes the reaction [the compound promotes the reaction [[ADRB1 protein co-treated with EGFR protein] results in increased phosphorylation of MAPK1 protein]] (PMID 18787115)
- ARRB1 protein promotes the reaction [the compound promotes the reaction [[ADRB1 protein co-treated with EGFR protein] results in increased phosphorylation of MAPK3 protein]] (PMID 18787115)
- ARRB2 protein promotes the reaction [the compound promotes the reaction [[ADRB1 protein co-treated with EGFR protein] results in increased phosphorylation of MAPK1 protein]] (PMID 18787115)
- ARRB2 protein promotes the reaction [the compound promotes the reaction [[ADRB1 protein co-treated with EGFR protein] results in increased phosphorylation of MAPK3 protein]] (PMID 18787115)
- the compound binds to and results in decreased activity of ADRB1 protein (PMID 14730417, 17200720)
- [the compound binds to and results in decreased activity of ADRB1 protein] which results in decreased abundance of Cyclic AMP (PMID 14730417, 17200720)
- [the compound co-treated with ADRB1] results in increased abundance of Cyclic AMP (PMID 12761341)
- the compound inhibits the reaction [CGP 12177 binds to ADRB1 protein] (PMID 12535855)
- the compound inhibits the reaction [[CGP 12177 binds to ADRB1 protein] which results in increased abundance of Cyclic AMP] (PMID 15060759)
- the compound inhibits the reaction [cyanopindolol binds to ADRB1 protein] (PMID 12535855, 14730417)
- the compound inhibits the reaction [Isoproterenol results in increased activity of ADRB1 protein] (PMID 12761341)
- the compound promotes the reaction [ADRB1 protein binds to ARRB1 protein] (PMID 18787115)
- the compound promotes the reaction [ADRB1 protein binds to ARRB2 protein] (PMID 18787115)
- the compound promotes the reaction [[ADRB1 protein co-treated with EGFR protein] results in increased phosphorylation of MAPK1 protein] (PMID 18787115)
- the compound promotes the reaction [[ADRB1 protein co-treated with EGFR protein] results in increased phosphorylation of MAPK3 protein] (PMID 18787115)
- the compound promotes the reaction [ADRB1 protein results in increased phosphorylation of and results in increased uptake of EGFR protein] (PMID 18787115)
- [the compound results in increased phosphorylation of ADRB1 protein] which results in increased phosphorylation of EGFR protein (PMID 18787115)
- CGP 20712A inhibits the reaction [[the compound co-treated with ADRB1] results in increased abundance of Cyclic AMP] (PMID 12761341)
- CGP 20712A inhibits the reaction [the compound results in increased activity of ADRB1 protein] (PMID 12761341)
- Guanine Nucleotides affects the reaction [the compound binds to ADRB1 protein] (PMID 1378154)
- HBEGF protein inhibits the reaction [the compound promotes the reaction [[ADRB1 protein co-treated with EGFR protein] results in increased phosphorylation of MAPK1 protein]] (PMID 18787115)
- HBEGF protein inhibits the reaction [the compound promotes the reaction [[ADRB1 protein co-treated with EGFR protein] results in increased phosphorylation of MAPK3 protein]] (PMID 18787115)
- HBEGF protein promotes the reaction [the compound promotes the reaction [ADRB1 protein results in increased phosphorylation of EGFR protein]] (PMID 18787115)
- N-(2(R)-2-(hydroxamidocarbonylmethyl)-4-methylpentanoyl)-L-tryptophan methylamide inhibits the reaction [the compound promotes the reaction [[ADRB1 protein co-treated with EGFR protein] results in increased phosphorylation of MAPK1 protein]] (PMID 18787115)
- N-(2(R)-2-(hydroxamidocarbonylmethyl)-4-methylpentanoyl)-L-tryptophan methylamide inhibits the reaction [the compound promotes the reaction [[ADRB1 protein co-treated with EGFR protein] results in increased phosphorylation of MAPK3 protein]] (PMID 18787115)
- N-(2(R)-2-(hydroxamidocarbonylmethyl)-4-methylpentanoyl)-L-tryptophan methylamide inhibits the reaction [the compound promotes the reaction [ADRB1 protein results in increased phosphorylation of EGFR protein]] (PMID 18787115)
- Propranolol inhibits the reaction [the compound promotes the reaction [ADRB1 protein results in increased phosphorylation of EGFR protein]] (PMID 18787115)
- Propranolol inhibits the reaction [the compound promotes the reaction [ADRB1 protein results in increased uptake of EGFR protein]] (PMID 18787115)
- RTKI cpd inhibits the reaction [the compound promotes the reaction [[ADRB1 protein co-treated with EGFR protein] results in increased phosphorylation of MAPK1 protein]] (PMID 18787115)
- RTKI cpd inhibits the reaction [the compound promotes the reaction [[ADRB1 protein co-treated with EGFR protein] results in increased phosphorylation of MAPK3 protein]] (PMID 18787115)
- RTKI cpd inhibits the reaction [the compound promotes the reaction [ADRB1 protein results in increased phosphorylation of EGFR protein]] (PMID 18787115)
- ADRB2 gene SNP affects the susceptibility to the compound (PMID 20352314)
- ADRB2 protein polymorphism affects the susceptibility to the compound (PMID 12835612, 19034036, 19175363)
- [the compound binds to ADRB2 protein] which results in decreased abundance of Cyclic AMP (PMID 17925438)
- [the compound binds to ADRB2 protein] which results in increased phosphorylation of MAPK1 protein (PMID 17925438)
- [the compound binds to ADRB2 protein] which results in increased phosphorylation of MAPK3 protein (PMID 17925438)
- the compound binds to and results in decreased activity of ADRB2 protein (PMID 14730417, 16225854)
- [the compound binds to and results in decreased activity of ADRB2 protein] which results in decreased abundance of Cyclic AMP (PMID 14730417)
- [the compound co-treated with ADRB2 protein] results in increased expression of GNAS protein (PMID 10455254)
- [the compound co-treated with ADRB2 protein] results in increased expression of GRK2 protein (PMID 10455254)
- the compound inhibits the reaction [CGP 12177 binds to ADRB2 protein] (PMID 12535855)
- the compound inhibits the reaction [cyanopindolol binds to ADRB2 protein] (PMID 12535855, 14730417)
- the compound inhibits the reaction [Epinephrine binds to and results in increased activity of ADRB2 protein] (PMID 16225854)
- the compound promotes the reaction [ADRB2 protein binds to ARRB2 protein] (PMID 17925438)
- Guanine Nucleotides affects the reaction [the compound binds to ADRB2 protein] (PMID 1378154)
- ICI 118551 inhibits the reaction [[the compound binds to ADRB2 protein] which results in increased phosphorylation of MAPK1 protein] (PMID 17925438)
- ICI 118551 inhibits the reaction [[the compound binds to ADRB2 protein] which results in increased phosphorylation of MAPK3 protein] (PMID 17925438)
- ICI 118551 inhibits the reaction [the compound promotes the reaction [ADRB2 protein binds to ARRB2 protein]] (PMID 17925438)
- Propranolol inhibits the reaction [the compound promotes the reaction [ADRB2 protein binds to ARRB2 protein]] (PMID 17925438)
- Propranolol inhibits the reaction [the compound results in increased phosphorylation of ADRB2 protein] (PMID 17925438)
- the compound inhibits the reaction [cyanopindolol binds to ADRB3 protein] (PMID 14730417)
- the compound inhibits the reaction [AGT protein modified form promotes the reaction [Phenylephrine results in increased abundance of Inositol Phosphates]] (PMID 16794485)
- the compound inhibits the reaction [AGT protein modified form results in increased susceptibility to Phenylephrine] (PMID 16794485)
- [the compound co-treated with ARRB1 protein] results in increased expression of MIR125A mRNA (PMID 24334028)
- [the compound co-treated with ARRB1 protein] results in increased expression of MIR125B-1 mRNA (PMID 24334028)
- [the compound co-treated with ARRB1 protein] results in increased expression of MIR150 mRNA (PMID 24334028)
- [the compound co-treated with ARRB1 protein] results in increased expression of MIR190A mRNA (PMID 24334028)
- [the compound co-treated with ARRB1 protein] results in increased expression of MIR214 mRNA (PMID 24334028)
- the compound promotes the reaction [ARRB1 protein binds to DROSHA protein] (PMID 24334028)
- the compound promotes the reaction [ARRB1 protein binds to HNRNPA1 protein] (PMID 24334028)
- Colforsin inhibits the reaction [[the compound co-treated with ARRB1 protein] results in increased expression of MIR190A mRNA] (PMID 24334028)
- GRK5 mutant form inhibits the reaction [[the compound co-treated with ARRB1 protein] results in increased expression of MIR190A mRNA] (PMID 24334028)
- GRK6 mutant form inhibits the reaction [[the compound co-treated with ARRB1 protein] results in increased expression of MIR190A mRNA] (PMID 24334028)
- Metoprolol inhibits the reaction [[the compound co-treated with ARRB1 protein] results in increased expression of MIR190A mRNA] (PMID 24334028)
- ARRB2 protein promotes the reaction [the compound results in increased phosphorylation of MAPK1 protein] (PMID 17925438)
- ARRB2 protein promotes the reaction [the compound results in increased phosphorylation of MAPK3 protein] (PMID 17925438)
- the compound inhibits the reaction [Epinephrine results in increased activity of CASP3 protein] (PMID 10728402)
- the compound inhibits the reaction [CSF2 results in increased expression of IL10 mRNA] (PMID 12722941)
- the compound inhibits the reaction [CSF2 results in increased expression of IL10 protein] (PMID 12722941)
- CYP2D6 gene polymorphism affects the glucuronidation of the compound (PMID 16849011)
- CYP2D6 gene polymorphism affects the metabolism of the compound (PMID 16595916, 16849011, 17329852)
- CYP2D6 gene polymorphism affects the susceptibility to the compound (PMID 20643254)
- CYP2D6 protein polymorphism affects the metabolism of the compound (PMID 15001973, 21599570)
- the compound inhibits the reaction [Glucose results in increased expression of EDN1 mRNA] (PMID 16428915)
- the compound inhibits the reaction [Glucose results in increased expression of EDN1 protein] (PMID 16428915)
- the compound inhibits the reaction [Epinephrine results in increased expression of FAS protein] (PMID 10728402)
- the compound inhibits the reaction [Epinephrine results in increased expression of FASLG protein] (PMID 10728402)
- the compound promotes the reaction [FKBP1B protein binds to RYR2 protein] (PMID 12743001)
- the compound inhibits the reaction [Hemagglutinins results in increased expression of IFNG protein] (PMID 15229385)
- the compound promotes the reaction [Hemagglutinins results in increased expression of [IL12A protein binds to IL12B protein]] (PMID 15229385)
- the compound promotes the reaction [Lipopolysaccharides results in increased expression of [IL12A protein binds to IL12B protein]] (PMID 15229385)
- the compound inhibits the reaction [Lipopolysaccharides results in increased secretion of IL1B protein] (PMID 14684360)
- the compound binds to and results in decreased activity of KCNJ4 protein (PMID 21663737)
- Phosphatidylinositol Phosphates inhibits the reaction [the compound binds to and results in decreased activity of KCNJ4 protein] (PMID 21663737)
- the compound inhibits the reaction [TNF protein results in increased expression of MMP2 protein] (PMID 17964422)
- the compound inhibits the reaction [TNF protein results in increased expression of MMP9 protein] (PMID 17964422)
- the compound inhibits the reaction [Calcimycin results in increased secretion of MPO protein] (PMID 18987595)
- the compound inhibits the reaction [N-Formylmethionine Leucyl-Phenylalanine results in increased secretion of MPO protein] (PMID 16601795, 18987595)
- the compound inhibits the reaction [Tetradecanoylphorbol Acetate results in increased secretion of MPO protein] (PMID 16601795, 18987595)
- the compound inhibits the reaction [Doxorubicin results in decreased phosphorylation of NOS3 protein] (PMID 31066085)
- [the compound co-treated with temocapril hydrochloride co-treated with Spironolactone co-treated with Aspirin] affects the expression of NPPB protein (PMID 21378469)
- the compound results in decreased susceptibility to [PDGFB protein binds to PDGFB protein] (PMID 11904532)
- the compound inhibits the reaction [Isoproterenol results in increased phosphorylation of RYR2 protein] (PMID 21743453)
- [the compound co-treated with Albuterol] results in decreased expression of SLC10A1 protein (PMID 37632784)
- the compound inhibits the reaction [Albuterol results in increased expression of SLC10A1 mRNA] (PMID 37632784)
- the compound inhibits the reaction [Albuterol results in increased expression of SLC10A1 protein] (PMID 37632784)
- the compound inhibits the reaction [SLC22A1 protein results in increased uptake of 1-Methyl-4-phenylpyridinium] (PMID 21641380)
- the compound inhibits the reaction [SLC22A2 protein results in increased uptake of 1-Methyl-4-phenylpyridinium] (PMID 19740083)
- the compound inhibits the reaction [SLC22A2 protein results in increased uptake of 4-(4-dimethylaminostyryl)-1-methylpyridinium] (PMID 21599003)
- the compound inhibits the reaction [SLC22A2 protein results in increased uptake of Metformin] (PMID 19740083)
- the compound inhibits the reaction [SLC22A3 protein results in increased uptake of 1-Methyl-4-phenylpyridinium] (PMID 21641380, 21697722)
- the compound inhibits the reaction [SLC22A3 protein results in increased uptake of Metformin] (PMID 21697722)
- the compound inhibits the reaction [SLC22A4 protein results in increased uptake of Tetraethylammonium] (PMID 21641380)
- the compound inhibits the reaction [Lipopolysaccharides results in increased expression of TNF protein] (PMID 15229385)
- UGT1A1 gene polymorphism affects the glucuronidation of the compound (PMID 16849011)
- UGT1A1 gene polymorphism affects the metabolism of the compound (PMID 16849011)
- UGT1A1 protein results in increased glucuronidation of the compound (PMID 14744946)
- UGT2B4 protein results in increased glucuronidation of the compound (PMID 14744946)
- UGT2B7 gene polymorphism affects the glucuronidation of the compound (PMID 16849011)
- UGT2B7 gene polymorphism affects the metabolism of the compound (PMID 16849011, 17329852)
- UGT2B7 protein results in increased glucuronidation of the compound (PMID 14744946)

Effects on cell and tissue processes:
- the compound inhibits the reaction [Epinephrine results in increased apoptotic DNA fragmentation], in Coronary Vessels, Endothelial Cells, Cells, Cultured (PMID 10728402)
- Calcium affects the reaction [the compound results in increased apoptotic process], in Hepatocytes, Cell Line, Tumor (PMID 17917717)
- the compound inhibits the reaction [Epinephrine results in increased apoptotic process], in Coronary Vessels, Endothelial Cells, Cells, Cultured (PMID 10728402)
- the compound inhibits the reaction [TNF results in increased apoptotic process], in Human Umbilical Vein Endothelial Cells (PMID 11127444)
- the compound results in decreased apoptotic process, in Myocardium (PMID 9731692)
- the compound results in decreased apoptotic process, in Myocytes, Cardiac (PMID 20082695, 20719722)
- the compound results in increased apoptotic process, in Hepatocytes, Cell Line, Tumor (PMID 17917717)
- the compound inhibits the reaction [Thapsigargin results in increased calcium-mediated signaling], in Hepatocytes, Cell Line, Tumor (PMID 17917717)
- the compound inhibits the reaction [Thapsigargin results in increased calcium-mediated signaling], in Bone and Bones, Cell Line, Tumor (PMID 15379781)
- the compound results in increased calcium-mediated signaling, in Hepatocytes, Cell Line, Tumor (PMID 17917717)
- the compound results in increased calcium-mediated signaling, in Bone and Bones, Cell Line, Tumor (PMID 15379781)
- Thapsigargin affects the reaction [the compound results in increased calcium-mediated signaling], in Bone and Bones, Cell Line, Tumor (PMID 15379781)
- Thapsigargin inhibits the reaction [the compound results in increased calcium-mediated signaling], in Hepatocytes, Cell Line, Tumor (PMID 17917717)
- the compound results in increased cell death, in U937 Cells (PMID 12722941)
- the compound results in decreased cell population proliferation, in Coronary Vessels, Muscle, Smooth, Vascular, Cells, Cultured (PMID 11078433)
- the compound results in decreased cell population proliferation, in Bone and Bones, Cell Line, Tumor (PMID 15379781)
- the compound results in decreased glomerular filtration, in Kidney (PMID 12004934)
- the compound inhibits the reaction [Epinephrine results in increased membrane lipid catabolic process], in Coronary Vessels, Endothelial Cells, Cells, Cultured (PMID 10728402)
- the compound results in decreased membrane lipid catabolic process, in Plasma (PMID 17877120)
- the compound results in decreased membrane lipid catabolic process, in Myocardium (PMID 12070115)
- the compound inhibits the reaction [EGF protein results in increased mitotic cell cycle], in Pulmonary Artery, Muscle, Smooth, Vascular, Cells (PMID 8327499)
- the compound inhibits the reaction [F2 protein results in increased mitotic cell cycle], in Pulmonary Artery, Muscle, Smooth, Vascular, Cells (PMID 8327499)
- the compound inhibits the reaction [Doxorubicin results in increased negative regulation of mitochondrial membrane potential], in Human Umbilical Vein Endothelial Cells (PMID 31066085)
- the compound inhibits the reaction [Doxorubicin results in increased negative regulation of superoxide dismutase activity], in Human Umbilical Vein Endothelial Cells (PMID 31066085)
- the compound inhibits the reaction [Doxorubicin results in increased positive regulation of apoptotic process], in Human Umbilical Vein Endothelial Cells (PMID 31066085)
- the compound inhibits the reaction [Doxorubicin results in increased positive regulation of reactive oxygen species biosynthetic process], in Human Umbilical Vein Endothelial Cells (PMID 31066085)
- ARRB1 mutant form inhibits the reaction [the compound results in increased primary miRNA processing], in Cells (PMID 24334028)
- the compound results in increased primary miRNA processing, in Cells (PMID 24334028)
- DROSHA mutant form inhibits the reaction [the compound results in increased primary miRNA processing], in Cells (PMID 24334028)
- the compound affects regulation of blood pressure, in Cardiovascular System (PMID 11688356, 15526508, 17228074)
- [the compound co-treated with Dobutamine] results in increased regulation of blood pressure, in Cardiovascular System (PMID 12748215)
- the compound inhibits the reaction [Nicotine results in increased regulation of blood pressure], in Cardiovascular System (PMID 17110799)
- the compound results in decreased regulation of blood pressure, in Cardiovascular System (PMID 12004934, 12227681, 1378155)
- the compound results in decreased regulation of blood pressure, in Blood Vessels (PMID 9571355)
- [Dobutamine co-treated with the compound] results in increased regulation of blood pressure, in Cardiovascular System (PMID 11744130, 18786088)
- [Milrinone co-treated with the compound] results in decreased regulation of blood pressure, in Cardiovascular System (PMID 11744130)
- [the compound co-treated with Digoxin] results in decreased regulation of heart rate, in Cardiovascular System (PMID 11511429)
- the compound inhibits the reaction [Isoproterenol results in increased regulation of heart rate], in Heart (PMID 8527263)
- the compound inhibits the reaction [Nicotine results in increased regulation of heart rate], in Cardiovascular System (PMID 17110799)
- the compound results in decreased regulation of heart rate, in Heart (PMID 15901043, 8527263)
- the compound results in decreased regulation of heart rate, in Cardiovascular System (PMID 11400186, 12004934, 12591834)
- [Dobutamine co-treated with the compound] results in increased regulation of heart rate, in Heart (PMID 11744130, 18786088)
- the compound affects regulation of the force of heart contraction, in Heart Atria (PMID 17395050)
- the compound inhibits the reaction [Cyclosporine results in increased response to oxidative stress] (PMID 12227681)
- the compound results in decreased response to oxidative stress, in Myocardium (PMID 12070115)
- the compound results in decreased response to oxidative stress, in Neutrophils (PMID 15047035, 8104241)
- the compound results in decreased response to oxidative stress (PMID 11688356)
- the compound results in decreased response to oxidative stress, in Coronary Vessels, Myocytes, Smooth Muscle (PMID 12135321)
- the compound results in decreased response to oxidative stress, in Leukocytes, Mononuclear (PMID 15047035)
- the compound results in decreased vasoconstriction, in Fingers (PMID 8858276)
- the compound results in decreased vasoconstriction, in Forearm (PMID 12912816)
- the compound affects vasodilation, in Cardiovascular System (PMID 17228074)
- the compound promotes the reaction [Angiotensin-Converting Enzyme Inhibitors results in increased vasodilation], in Cardiovascular System (PMID 12004934)
- the compound results in increased vasodilation, in Forearm, Blood Vessels (PMID 6152280)
- the compound results in increased vasodilation, in Cardiovascular System (PMID 1378155, 21035578)
- the compound results in increased vasodilation (PMID 14760332)

Compound: Carvedilol (MeSH D000077261)
